Organism: Halobacterium salinarum (strain ATCC 700922 / JCM 11081 / NRC-1) (Halobacterium halobium)

Member: Lycopene beta-cyclase, gene crtY (VNG_2137G), UniProt Q9HNE5, EC 5.5.1.19
  a carotenoid psi-end derivative => a carotenoid beta-end derivative [RHEA:55620]
  all-trans-lycopene => gamma-carotene [RHEA:32219]
  gamma-carotene => all-trans-beta-carotene [RHEA:32239]
  Location: Cell membrane; Multi-pass membrane protein
  Evidence for the pathway: by similarity

Pathway: beta-carotene biosynthesis (carotenoid biosynthesis) in Halobacterium salinarum (strain ATCC 700922 / JCM 11081 / NRC-1) (Halobacterium halobium).
